Class: transporter

Members:
leucine zipper and EF-hand containing transmembrane protein 1: LETM1 (leucine zipper and EF-hand containing transmembrane protein 1)
leucine zipper and EF-hand containing transmembrane protein 2: LETM2 (leucine zipper and EF-hand containing transmembrane protein 2)
LETM1 domain containing 1: LETMD1 (LETM1 domain containing 1)

Target family: SLC55 Mitochondrial cation/proton exchangers